arecoline hydrobromide
Rattus norvegicus, Comparative Toxicogenomics Database, MeSH C000627536

Arecoline hydrobromide results in increased expression of mRNA:
- Cdkn1a, Tgfb1 (PMID 17997002)

Arecoline hydrobromide results in increased expression of protein:
- Cdkn1a (PMID 17997002)

Arecoline hydrobromide results in increased phosphorylation of protein:
- Tp53 (PMID 17997002)

Interactions in context:
- pifithrin inhibits the reaction [arecoline hydrobromide results in increased expression of CDKN1A mRNA] (PMID 17997002)
- pifithrin inhibits the reaction [arecoline hydrobromide results in increased expression of CDKN1A protein] (PMID 17997002)

Effects on cell and tissue processes:
- arecoline hydrobromide results in increased negative regulation of cell population proliferation, in Liver, Cell Line (PMID 17997002)
- pifithrin inhibits the reaction [arecoline hydrobromide results in increased negative regulation of cell population proliferation], in Liver, Cell Line (PMID 17997002)
- arecoline hydrobromide results in increased positive regulation of apoptotic process, in Liver, Cell Line (PMID 17997002)
- arecoline hydrobromide results in increased positive regulation of necrotic cell death, in Liver, Cell Line (PMID 17997002)
